Organism: Mus musculus

Ligands in cell-cell communication lists:
Il17c (Interleukin-17C): listed by CellChatDB v2, LIANA mouse consensus; IL17 signalling; secreted signaling; KEGG: mmu04060

Receptor: Il17ra+Il17re